Organism: Homo sapiens
Source: HTRIdb
Content: experimentally verified transcription factor binding to human genes, grouped by technique and paper

Chromatin Immunoprecipitation, PMID 20224786 (1):
- PTPRZ1 (protein tyrosine phosphatase receptor type Z1)

Chromatin Immunoprecipitation, PMID 21258408 (1):
MCL1

Electrophoretic Mobility Shift Assay, PMID 15449318 (1):
- EGR1 (early growth response 1)

Transcription factor: ELK1 (ETS transcription factor ELK1)
